Pathway: spermidine biosynthesis
Organism: Stenotrophomonas maltophilia (strain K279a)

Class: Amine and polyamine biosynthesis

Sub-pathway: spermidine from putrescine
Step 1 of 1: Polyamine aminopropyltransferase, gene speE (Smlt4365), UniProt B2FKR1, EC 2.5.1.16
  S-adenosyl 3-(methylsulfanyl)propylamine + putrescine = S-methyl-5'-thioadenosine + spermidine + H(+) [RHEA:12721]
  Location: Cytoplasm
  Function: Catalyzes the irreversible transfer of a propylamine group from the amino donor S-adenosylmethioninamine (decarboxy-AdoMet) to putrescine (1,4-diaminobutane) to yield spermidine.
  Evidence for the pathway: by sequence model
